Pathway figure: Calcium signaling pathway initiated by melanoma contact to endothelium
Paper: Systemic Analysis of Tumor Cell-Induced Endothelial Calcium Signaling and Junction Disassembly. Hsin-Hsin Peng, et al. Cell Mol Bioeng. ;2(3):375-385. PMC2776759, FIGURE 4

Caption: Schematic diagram of calcium signaling pathway initiated by melanoma contact to endothelium. Arrows indicate the direct signals and dashed arrows indicate tentative signals.
